Ush2A-Gpr98-Whrn-Pdzd7 complex
Organism: Mus musculus
Source: CORUM 5.0

Subunits:
1. Adgrv1
2. Pdzd7
3. Ush2A
4. Whrn